Reaction: Nitrate <-> Nitrate (SABIO-RK)

Arabidopsis thaliana: enzyme, NPF4.6 (Q8H157). Source: Cloning and functional characterization of an Arabidopsis nitrate transporter gene that encodes a constitutive component of low-affinity uptake (PMID 10449574).
  Nitrate => Nitrate; rate law Michaelis-Menten; recombinant; pH 5.5; concentration(Nitrate) 0 to 0.02 M, Km(Nitrate) 0.0059 ± 0.0019 M
Arabidopsis thaliana: enzyme, NPF1.1 (Q8LPL2). Source: Two phloem nitrate transporters, NRT1.11 and NRT1.12, are important for redistributing xylem-borne nitrate to enhance plant growth (PMID 24006285).
  Nitrate => Nitrate; rate law Michaelis-Menten; recombinant; pH 5.5; concentration(Nitrate) 0 to 0.03 M, Km(Nitrate) 0.0092 M
Arabidopsis thaliana: enzyme, NPF2.12 (Q9LFX9). Source: Characterization of the Arabidopsis nitrate transporter NRT1.6 reveals a role of nitrate in early embryo development (PMID 19050168).
  Nitrate => Nitrate; tissue plant embryo; rate law Michaelis-Menten; recombinant; Km(Nitrate) 0.006 M, concentration(Nitrate) 0 to 0.03 M
Arabidopsis thaliana: enzyme, NPF1.2 (Q9M817). Source: Two phloem nitrate transporters, NRT1.11 and NRT1.12, are important for redistributing xylem-borne nitrate to enhance plant growth (PMID 24006285).
  Nitrate => Nitrate; rate law Michaelis-Menten; recombinant; pH 5.5; concentration(Nitrate) 0 to 0.03 M, Km(Nitrate) 0.0072 M
Arabidopsis thaliana: enzyme, NPF6.2 (Q9SZY4). Source: Mutation of a nitrate transporter, AtNRT1:4, results in a reduced petiole nitrate content and altered leaf development (PMID 15509836).
  Nitrate => Nitrate; rate law Michaelis-Menten; recombinant; pH 5.5; Km(Nitrate) 0.0024 ± 0.0005 M, concentration(Nitrate) 0 to 0.02 M